LINC00968 (Homo sapiens): relations recorded in Comparative Toxicogenomics Database

LINC00968 is affected by Arsenic Trioxide [PMID 26705709]; S-(1,2-dichlorovinyl)-L-cysteine [PMID 35811015]; bisphenol F [PMID 31601247]; formaldehyde [PMID 27664576]; fulvestrant [PMID 31601247]; geldanamycin [PMID 26705709]; lipopolysaccharide [PMID 35811015]; triadimefon [PMID 26705709].